Complex: PTGFR (variant 1)-PTGFR (variant 4) complex
Species: Homo sapiens
Database: CORUM
Description: Prostaglandin F2-alpha receptor gene PTGFR is alternatively spliced, this complex consists of two splice variants: PTGFR variant 1 (wild-type FP) and PTGFR variant 4 (altFP4).
Synonyms: FP-altFP4 complex; Prostaglandin F2-alpha receptor heterodimer
Functions: G protein-coupled receptor signaling pathway; response to prostaglandin F; regulation of calcium-mediated signaling
Disease: PGF2alpha analogues have been used clinically to reduce ocular hypertension (PMID: 18587449).
Drugs: Although PGF2alpha markedly stimulated the wild-type prostaglandin FP receptor (FP), bimatoprost produced not more than a residual effect. Neither PGF2alpha nor bimatoprost activated the altFP4 receptor. In the studies of the kinetic profile for Ca2+ mobilization, prostaglandin F2alpha (PGF2alpha) elicited a rapid increase in intracellular Ca2+ followed by a steady state phase. In contrast, bimatoprost elicited an immediate increase in intracellular Ca2+ followed by a second phase. The prostamide antagonist, AGN211335, selectively and dose-dependently inhibited the bimatoprost-initiated second phase of Ca2+ mobilization, Cyr61 mRNA upregulation and MLC phosphorylation, but did not block the action of PGF2alpha. Bimatoprost lacks effects on the FP receptor but may interact with the FP-altFP receptor heterodimer to induce alterations in second messenger signalling. Hence, FP-altFP complexes may represent the underlying basis of bimatoprost pharmacology (PMID: 18587449). FDA approved latanoprost, the first FP-related drug for the treatment of glaucoma, in 1996. Because of its high efficiency, it has been the first-line drug against this pathology. Subsequently, similar FP agonists (bimatoprost, travoprost, and tafluprost) were approved (PMID: 36313286). Latanoprostene bunod is a nitric oxide (NO)-donating prostaglandin F2alpha analogue approved in the USA for the reduction of intraocular pressure (IOP) in patients with open-angle glaucoma (OAG) or ocular hypertension. It is thought to lower IOP by increasing aqueous humour outflow through the uveoscleral pathway (mediated by latanoprost acid) and increasing the facility of aqueous humour outflow through the trabecular meshwork pathway (mediated by NO) (PMID: 29846910). Carboprost, an analog of prostaglandin F2alpha and an agonist for the prostaglandin F2-alpha receptor (FP receptor), is clinically used to treat postpartum hemorrhage (PPH). However, off-target activation of closely related receptors such as the prostaglandin E receptor subtype EP3 (EP3 receptor) by carboprost results in side effects and limits the clinical application (PMID: 38065938).
Cell line: EK293/EBNA cells
Purification: coimmunoprecipitation
Reference: PMID 18587449

Subunits (1):
- PTGFR (prostaglandin F receptor): Prostaglandin F2-alpha receptor
